Reaction: CMP (MNXM1103302) + an N-acetyl-alpha-neuraminyl-(2->3)-beta-D-galactosyl-(1->3)-N-acetyl-alpha-D-galactosaminyl derivative (MNXM734033) = CMP-N-acetyl-beta-neuraminate (MNXM1103953) + a beta-D-galactosyl-(1->3)-N-acetyl-alpha-D-galactosaminyl derivative (MNXM730668)
Not balanced or not checked.
Compounds:
- CMP (MNXM1103302; chebi:60377), C9H12N3O8P, charge -2, SMILES NC1=NC(=O)N([C@@H]2O[C@H](COP(=O)([O-])[O-])[C@@H](O)[C@H]2O)C=C1
- an N-acetyl-alpha-neuraminyl-(2->3)-beta-D-galactosyl-(1->3)-N-acetyl-alpha-D-galactosaminyl derivative (MNXM734033; chebi:139596), C25H40N2O19*, charge -1, SMILES [*]O[C@H]1O[C@H](CO)[C@H](O)[C@H](O[C@@H]2O[C@H](CO)[C@H](O)[C@H](O[C@]3(C(=O)[O-])C[C@H](O)[C@@H](NC(C)=O)[C@H]([C@H](O)[C@H](O)CO)O3)[C@H]2O)[C@H]1NC(C)=O
- CMP-N-acetyl-beta-neuraminate (MNXM1103953; chebi:57812), C20H29N4O16P, charge -2, SMILES CC(=O)N[C@H]1[C@H]([C@H](O)[C@H](O)CO)O[C@](OP(=O)([O-])OC[C@H]2O[C@@H](N3C=CC(N)=NC3=O)[C@H](O)[C@@H]2O)(C(=O)[O-])C[C@@H]1O
- a beta-D-galactosyl-(1->3)-N-acetyl-alpha-D-galactosaminyl derivative (MNXM730668; chebi:133470), C14H24NO11*, charge 0, SMILES [*]O[C@H]1O[C@H](CO)[C@H](O)[C@H](O[C@@H]2O[C@H](CO)[C@H](O)[C@H](O)[C@H]2O)[C@H]1NC(C)=O

The same reaction in each source database:
- KEGG: CMP-N-acetylneuraminate + beta-D-Galactosyl-1,3-N-acetyl-alpha-D-galactosaminyl-R <=> CMP + alpha-N-Acetylneuraminyl-2,3-beta-D-galactosyl-1,3-N-acetyl-alpha-D-galactosaminyl-R
- MetaCyc: CMP-N-acetyl-beta-neuraminate + a type 3 histo-blood group antigen precursor disaccharide => an N-acetyl-alpha-neuraminyl-(2->3)-beta-D-galactosyl-(1->3)-N-acetyl-alpha-D-galactosaminyl-R + CMP + H+
- Rhea: a beta-D-galactosyl-(1->3)-N-acetyl-alpha-D-galactosaminyl derivative + CMP-N-acetyl-beta-neuraminate = an N-acetyl-alpha-neuraminyl-(2->3)-beta-D-galactosyl-(1->3)-N-acetyl-alpha-D-galactosaminyl derivative + CMP + H(+)

Names: CMP-N-acetylneuraminate:beta-D-galactoside alpha-2,3-N-acetylneuraminyltransferase; beta-galactoside alpha-2,3-sialyltransferase
EC numbers: 2.4.3.4 (beta-galactoside alpha-2,3-sialyltransferase)
Source identifiers: KEGG R04590, MetaCyc 2.4.99.3-RXN, Rhea 21616
MetaNetX MNXR148827
